# NrdR regulon

Organism: Pseudomonas fluorescens Pf-5
Source: RegPrecise 3
Regulator type: Transcription factor
Regulation mode: repressor
Size: 3 genes in 3 operons
Method: comparative genomics reconstruction; positions are relative to the first gene's start codon

Regulated operons:
Operon nrdA
  Site: TCCCTATATCTAGGGT at -375 (score 4.6)
  nrdA (PFL_4476): Ribonucleotide reductase of class Ia (aerobic), alpha subunit (EC 1.17.4.1)
Operon nrdB
  Site: ACACAACATCTAGTAA at -434 (score 4.1)
  nrdB (PFL_4524): Ribonucleotide reductase of class Ia (aerobic), beta subunit (EC 1.17.4.1)
Operon topA
  Site: CCACTATATATAGCGG at -72 (score 5.7)
  topA (PFL_1942): DNA topoisomerase I (EC 5.99.1.2)

Biological process: Deoxyribonucleotide biosynthesis
Effector: Deoxyribonucleotides
Regulator family: NrdR
Regulator locus tag: PFL_5523
Regulog: NrdR - Pseudomonadaceae
